trans-3-Chloroacrylic acid (cpd04018) in ModelSEED biochemistry

formula C3H2ClO2, charge -1, mass 105.0; SMILES O=C([O-])/C=C/Cl; InChIKey MHMUCYJKZUZMNJ-OWOJBTEDSA-M

KEGG C06614

Formed in:
- H2O + 3-Chloroallyl aldehyde => 3 H+ + trans-3-Chloroacrylic acid (rxn03552, EC 1.2.1.3)
- 3-Oxopropanoate => H2O + trans-3-Chloroacrylic acid (rxn03672, EC 3.8.1.-)
- H2O + 3-Chloroallyl aldehyde <=> 2 H+ + trans-3-Chloroacrylic acid (rxn34309)
Consumed in:
- H2O + trans-3-Chloroacrylic acid <=> H+ + Cl- + 3-Oxopropanoate (rxn06906, EC 3.8.1.-)